Organism: Chelativorans sp. (strain BNC1)

Sub-pathway: phosphatidylethanolamine from CDP-diacylglycerol
Step 2 of 2: Phosphatidylserine decarboxylase proenzyme, gene psd (Meso_0978), UniProt Q11JQ0, EC 4.1.1.65
  a 1,2-diacyl-sn-glycero-3-phospho-L-serine + H(+) = a 1,2-diacyl-sn-glycero-3-phosphoethanolamine + CO2 [RHEA:20828]
  Cofactors: pyruvate
  Location: Cell membrane; Peripheral membrane protein
  Evidence for the pathway: by sequence model

Pathway: phosphatidylethanolamine biosynthesis (phospholipid metabolism) in Chelativorans sp. (strain BNC1).
